# C1b-C1y:*-O2x:C1c+C8y-C1y+C8y; O1a-O2x:*-C1y:C8y-C8y
KEGG reaction class RC03576 (atom-type changes at the reaction centre, the different atoms and the matched atoms)

[Substrate-product pairs]
* Dihydrokaempferol / 2-Hydroxy-1-(2,4,6-trihydroxyphenyl)-3-(4-hydroxyphenyl)propan-1-one
* Taxifolin / 2-Hydroxy-1-(2,4,6-trihydroxyphenyl)-3-(3,4-dihydroxyphenyl)propan-1-one

[Reactions]
* Taxifolin + NADH + H+ <=> 2-Hydroxy-1-(2,4,6-trihydroxyphenyl)-3-(3,4-dihydroxyphenyl)propan-1-one + NAD+ (R13070)
* Dihydrokaempferol + NADH + H+ <=> 2-Hydroxy-1-(2,4,6-trihydroxyphenyl)-3-(4-hydroxyphenyl)propan-1-one + NAD+ (R13071)
